MNXR97276: Digalatcosyldiacylglycerol 16-carbon delta4-desaturase (18:3(9Z,12Z,15Z)/16:3(4Z,7Z,10Z))

Reaction: Digalactosyldiacylglycerol (1-(9Z,12Z,15Z)-octadecatrienoyl,2-(4Z,7Z,10Z)-hexadecatrienoyl, 18:3(9Z,12Z,15Z)/16:3(4Z,7Z,10Z)) + a reduced ferredoxin [iron-sulfur] cluster + 4 NADP(+) + 2 H2O = Digalactosyldiacylglycerol (1-(9Z,12Z,15Z)-octadecatrienoyl,2-(7Z,10Z)-hexadecadienoyl, 18:3(9Z,12Z,15Z)/16:2(7Z,10Z)) + an oxidized ferredoxin [iron-sulfur] cluster + O2 + 4 NADPH
Not balanced or not checked.

The same reaction in each source database:
- BiGG DGDGD4DS1839Z12Z15Z1634Z7Z10Z (Digalatcosyldiacylglycerol 16-carbon delta4-desaturase (18:3(9Z,12Z,15Z)/16:3(4Z,7Z,10Z))): Digalactosyldiacylglycerol (1-(9Z,12Z,15Z)-octadecatrienoyl,2-(4Z,7Z,10Z)-hexadecatrienoyl, 18:3(9Z,12Z,15Z)/16:3(4Z,7Z,10Z)) + Reduced ferredoxin + 2 H2O H2O + 4 Nicotinamide adenine dinucleotide phosphate = Digalactosyldiacylglycerol (1-(9Z,12Z,15Z)-octadecatrienoyl,2-(7Z,10Z)-hexadecadienoyl, 18:3(9Z,12Z,15Z)/16:2(7Z,10Z)) + Oxidized ferredoxin + 4 Nicotinamide adenine dinucleotide phosphate - reduced + O2 O2
- ModelSEED rxn34894 (digalatcosyldiacylglycerol 16-carbon delta4-desaturase (18:3(9Z,12Z,15Z)/16:3(4Z,7Z,10Z)); R_DGDGD4DS1839Z12Z15Z1634Z7Z10Z): 4 NADPH + O2 + Oxidizedferredoxin + Digalactosyldiacylglycerol (1-(9Z,12Z,15Z)-octadecatrienoyl,2-(7Z,10Z)-hexadecadienoyl, 18:3(9Z,12Z,15Z)/16:2(7Z,10Z)) = 2 H2O + 4 NADP + Reducedferredoxin + Digalactosyldiacylglycerol (1-(9Z,12Z,15Z)-octadecatrienoyl,2-(4Z,7Z,10Z)-hexadecatrienoyl, 18:3(9Z,12Z,15Z)/16:3(4Z,7Z,10Z))
